Network: Type II interferon to Jak-STAT signaling pathway
KEGG network element N01559, Homo sapiens
Type: Reference

## Definition
IFNG -> (IFNGR1,IFNGR2) -> (JAK1+JAK2) -> (STAT1,STAT3) => (IL27,IFNA,IFNG)

## Steps
(1) IFNG activates (IFNGR1,IFNGR2).
(2) (IFNGR1,IFNGR2) activates (JAK1+JAK2).
(3) (JAK1+JAK2) activates (STAT1,STAT3).
(4) (STAT1,STAT3) induces expression of (IL27,IFNA,IFNG) ((IL27, (IFNA1, IFNA2, IFNA4, IFNA5, IFNA6, IFNA7, IFNA8, IFNA10, IFNA13, IFNA14, IFNA16, IFNA17, IFNA21), IFNG)).

## Genes
  IFNG; interferon gamma (GeneID 3458)
  IFNGR1; interferon gamma receptor 1 (GeneID 3459)
  IFNGR2; interferon gamma receptor 2 (GeneID 3460)
  JAK1; Janus kinase 1 (GeneID 3716)
  JAK2; Janus kinase 2 (GeneID 3717)
  STAT1; signal transducer and activator of transcription 1 (GeneID 6772)
  STAT3; signal transducer and activator of transcription 3 (GeneID 6774)
  IL27; interleukin 27 (GeneID 246778)
  IFNA1; interferon alpha 1 (GeneID 3439)
  IFNA2; interferon alpha 2 (GeneID 3440)
  IFNA4; interferon alpha 4 (GeneID 3441)
  IFNA5; interferon alpha 5 (GeneID 3442)
  IFNA6; interferon alpha 6 (GeneID 3443)
  IFNA7; interferon alpha 7 (GeneID 3444)
  IFNA8; interferon alpha 8 (GeneID 3445)
  IFNA10; interferon alpha 10 (GeneID 3446)
  IFNA13; interferon alpha 13 (GeneID 3447)
  IFNA14; interferon alpha 14 (GeneID 3448)
  IFNA16; interferon alpha 16 (GeneID 3449)
  IFNA17; interferon alpha 17 (GeneID 3451)
  IFNA21; interferon alpha 21 (GeneID 3452)

## Network maps
  JAK-STAT signaling (nt06518)

## Pathways
  JAK-STAT signaling pathway (hsa04630)

## References
  Owen KL et al. JAK-STAT Signaling: A Double-Edged Sword of Immune Regulation and Cancer Progression. Cancers (Basel) 11:2002 (2019) doi:10.3390/cancers11122002
  Morris R et al. The molecular details of cytokine signaling via the JAK/STAT pathway. Protein Sci 27:1984-2009 (2018) doi:10.1002/pro.3519
  Tzeng HT et al. Targeting the JAK-STAT pathway in autoimmune diseases and cancers: A focus on molecular mechanisms and therapeutic potential. Biochem Pharmacol 193:114760 (2021) doi:10.1016/j.bcp.2021.114760
